The flavonoid biosynthetic pathway in tea plants
Comprehensive identification of the full-length transcripts and alternative splicing related to the secondary metabolism pathways in the tea plant (Camellia sinensis). Dahe Qiao, et al. Sci Rep. 2019;9:2709. PMC6389920, Figure 4

The flavonoid biosynthetic pathway in tea plants. The numbers in brackets following or under of each gene name indicate the number oftranscripts identified in this study. The expression levels of the transcripts in the two tissues are represented by heat maps. PAL, phenylalanine ammonia-lyase; C4H, cinnamic acid 4-hydroxylase; 4CL, 4-coumarate-CoAligase; CHS, chalcone synthase; CHI, chalcone isomerase; F3H, flavanone 3-hydroxylase; F3′H, flavonoid 3′-hydroxylase; F3′,5′H, flavonoid 3′,5′-hydroxylase; FLS, flavonol synthase; DFR, dihydroflavonol 4-reductase; ANS, anthocyanidin synthase; ANR, anthocyanidin reductase; LAR, leucocyanidin reductase; SCPL1A, type 1A serine carboxypeptidase-like acyltransferases.
